Protein: HCST (hematopoietic cell signal transducer)
Species: Homo sapiens
Database: PhosphoSitePlus regulatory sites
Protein type: Adaptor/scaffold; Membrane protein, integral
UniProt: Q9UBK5

Modified sites with a known effect (1):
- Y86 phosphorylation: AQEDGKVyINMPGRG | domain DAP10 | function: intracellular localization | note: recruitment of PI3K, GRB2 & GRB7 | PMID 25002577
